Organism: Escherichia coli K-12 MG1655
Source: RegulonDB 14.5
Location: 2089996-2097225, forward strand
Promoter sequences: the transcription start is the capital letter

Genes in order:
1. hisL (b2018): his operon leader peptide
2. hisG (b2019): ATP phosphoribosyltransferase
3. hisD (b2020): histidinal/histidinol dehydrogenase
4. hisC (b2021): histidinol-phosphate aminotransferase
5. hisB (b2022): imidazoleglycerol-phosphate dehydratase / histidinol-phosphatase
6. hisH (b2023): imidazole glycerol phosphate synthase subunit HisH
7. hisA (b2024): 1-(5-phosphoribosyl)-5-[(5-phosphoribosylamino)methylideneamino]imidazole-4-carboxamide isomerase
8. hisF (b2025): imidazole glycerol phosphate synthase subunit HisF
9. hisI (b2026): putative bifunctional phosphoribosyl-AMP cyclohydrolase/phosphoribosyl-ATP pyrophosphatase

Transcription units:
- hisG, hisD, hisC, hisB, hisH, hisA, hisF, hisI; activated by Cra; repressed by Cra-β-D-fructofuranose 1-phosphate. Weak evidence, PMID 29394395.
- hisL, from promoter hisLp, start -31 from hisL, sequence ccataaaatatataaaaaagcccttgctttctaacgtgaaagtggtttaggttaaaagacAtcagttgaataaacattcac; activated by DksA-ppGpp; ends at a mapped terminator. Weak evidence, PMID 360215, 6170941.
- hisB, hisH, hisA, hisF, hisI, from promoter hisBp (sigma70), start -108 from hisB, sequence ggcgcgctttaaagcctccagtgcggtgtttaaatctttgtgggatcagggcattatcttAcgtgatcagaataaacaacc. Weak evidence, PMID 6309747, 32385082.
- hisL, hisG, hisD, hisC, hisB, hisH, hisA, hisF, hisI, from promoter hisLp, start -31 from hisL, sequence ccataaaatatataaaaaagcccttgctttctaacgtgaaagtggtttaggttaaaagacAtcagttgaataaacattcac; activated by DksA-ppGpp. Weak evidence, PMID 1592835, 4934197, 360215, 6166940, 36920032, 6170941.

Operon: hisLGDCBHAFI
